Possible mechanisms controlling O-linked N-acetylglucosaminyl-transferase activity and the consequences of O-linked N-acetylglucosamine modifications
The O-linked N-acetylglucosamine modification in cellular signalling and the immune system. ‘Protein Modifications: Beyond the Usual Suspects' Review Series. Alexander Golks, et al. EMBO Rep. 2008 Aug;9(8):748-753. PMC2515212, F2

Possible mechanisms controlling O-linked N-acetylglucosaminyl-transferase activity and the consequences of O-linked N-acetylglucosamine modifications. O-GlcNAc protein modifications mediated by OGT have different outcomes, some of which are summarized in this figure. OGT itself is under the control of different regulatory mechanisms. On O-GlcNAc modification, proteins (for example, transcription factors) translocate into the nucleus (outcome 1). O-GlcNAc modification can affect protein stability (outcome 2). O-GlcNAc modification occurs on serine/threonine (Ser/Thr) residues that are also targets of protein phosphorylation (outcome 3); this can result in competitive regulation of target proteins with different outcomes. O-GlcNAc modification might have additional (not yet well-characterized) effects on target proteins such as structural consequences, effects on catalytic activity and hetero-homodimer formation (outcome 4). OGT function can be regulated by cellular re-localization, such as recruitment to the plasma membrane (outcome 5). OGT activity depends on the concentration of its substrate UDP-GlcNAc, which is strongly coupled to the metabolic state of the cells (outcome 6). HBP, hexosamine biosynthetic pathway; O-GlcNAc, O-linked N-acetylglucosamine; OGT, O-linked N-acetylglucosaminyltransferase; PIP3, phosphatidylinositol (3,4,5)-trisphosphate; Pr, protein; Pr-GlcNAc, O-GlcNAc-modified protein.

Text mining of the figure suggests these Homo sapiens genes: THRB, THRA, OGT
